Proposed cell fate-tissue shape crosstalk during human implantation development
Mechanisms of human embryo development: from cell fate to tissue shape and back. Marta N. Shahbazi. Development. 2020 Jul 15;147(14):dev190629. PMC7375473, Fig. 3

Proposed cell fate-tissue shape crosstalk during human implantation development. Upon implantation, epiblast cells exit from the naïve pluripotent state and initiate the expression of post-implantation factors. Studies in mouse ESCs have shown that this is controlled by a decrease in membrane tension, which promotes endocytosis and, as a consequence, increased fibroblast growth factor (FGF) signalling activity, which is required for naïve pluripotency exit. Therefore, membrane tension affects the pluripotent state of a cell. Whether this pathway is active in human embryos remains to be explored. Upon naïve pluripotency exit, genes involved in exocytosis become expressed and initiate the process of lumenogenesis to form the amniotic cavity. Exocytic vesicles provide apical membrane and luminal proteins, which are necessary to build a lumen de novo. The transcription factors involved in this process remain to be identified. Question mark denotes a molecular event that has not beem validated in human embryos.

Automatic matches of the figure's words to Homo sapiens gene names (unchecked): FGF1, FGF7, FGF8, FGF10, FGF11, FGF12, FGF13, FGF14, FGF23, FGF18, FGF20, FGF22, FGF2, FGF3, FGF4, FGF5, FGF6, FGF9, FGF17, FGF16, FGF19, FGF21
